CD44v6 engages in colorectal cancer progression
CD44v6 engages in colorectal cancer progression. Lixin Ma, et al. Cell Death Dis. 2019 Jan;10(1):30. PMC6328617, Fig. 1

HA interacts with the ectodomain of the CD44v6 molecule to facilitate CRC colonization, invasion, and metastasis. Furthermore, HA promotes the phosphorylation of the cytoplasmic domain of CD44v6, which then activates Ras and FAK through Src, thus resulting in activation of MAPK/ERK signaling pathway (red line). Likewise, the interaction between HA and CD44v6 also activates the PI3K/Akt signaling pathway, which increases the resistance of CRC cells to apoptosis (yellow line). Moreover, the interaction between HA and CD44v6 increases the production of MMP2/9, which degrades ECM along with promoting maturation of TGFβ (see ref. ). After acting on its receptor, Smad3 will stabilize β-catenin intracellularly together with activated Akt. Then, the expression of EMT-related genes along with the gene encoding CD44v6 increase (see ref. ). As a result, the invasive and metastatic capabilities of CRC cells are improved (green line). In addition, the CD44v6 supports the expression of the gene encoding HA synthases in a feedback manner, which further strengthens the above-mentioned effects

Text mining of the figure suggests these Homo sapiens genes: MMP2, CD44, MMP9, CTNNB1, SMAD3, SRC
